Teratogens
Danio rerio, Comparative Toxicogenomics Database, MeSH D013723

Interactions in context:
- [Teratogens results in increased abundance of Caffeine] which results in increased expression of CASP3 protein (PMID 37531284)
- [Teratogens results in increased abundance of Methotrexate] which results in increased expression of CASP3 protein (PMID 37531284)
- [Teratogens results in increased abundance of Salicylic Acid] which results in increased expression of CASP3 protein (PMID 37531284)
- [Teratogens results in increased abundance of Valproic Acid] which results in increased expression of CASP3 protein (PMID 37531284)
- [Teratogens results in increased abundance of Warfarin] which results in increased expression of CASP3 protein (PMID 37531284)

Effects on cell and tissue processes:
- [Teratogens results in increased abundance of Caffeine] which results in decreased cell population proliferation, in Embryo, Nonmammalian, Neural Crest (PMID 37531284)
- [Teratogens results in increased abundance of Methotrexate] which results in decreased cell population proliferation, in Embryo, Nonmammalian, Neural Crest (PMID 37531284)
- [Teratogens results in increased abundance of Salicylic Acid] which results in decreased cell population proliferation, in Embryo, Nonmammalian, Neural Crest (PMID 37531284)
- [Teratogens results in increased abundance of Valproic Acid] which results in decreased cell population proliferation, in Embryo, Nonmammalian, Neural Crest (PMID 37531284)
- [Teratogens results in increased abundance of Caffeine] which results in decreased neural crest cell migration, in Embryo, Nonmammalian, Neural Crest (PMID 37531284)
- [Teratogens results in increased abundance of Methotrexate] which results in decreased neural crest cell migration, in Embryo, Nonmammalian, Neural Crest (PMID 37531284)
- [Teratogens results in increased abundance of Salicylic Acid] which results in decreased neural crest cell migration, in Embryo, Nonmammalian, Neural Crest (PMID 37531284)
- [Teratogens results in increased abundance of Valproic Acid] which results in decreased neural crest cell migration, in Embryo, Nonmammalian, Neural Crest (PMID 37531284)
- [Teratogens results in increased abundance of Warfarin] which results in decreased neural crest cell migration, in Embryo, Nonmammalian, Neural Crest (PMID 37531284)
- [Teratogens results in increased abundance of Caffeine] which results in increased positive regulation of apoptotic process, in Embryo, Nonmammalian, Neural Crest (PMID 37531284)
- [Teratogens results in increased abundance of Methotrexate] which results in increased positive regulation of apoptotic process, in Embryo, Nonmammalian, Neural Crest (PMID 37531284)
- [Teratogens results in increased abundance of Salicylic Acid] which results in increased positive regulation of apoptotic process, in Embryo, Nonmammalian, Neural Crest (PMID 37531284)
- [Teratogens results in increased abundance of Caffeine] which results in increased positive regulation of cysteine-type endopeptidase activity involved in apoptotic process, in Embryo, Nonmammalian, Neural Crest (PMID 37531284)
- [Teratogens results in increased abundance of Methotrexate] which results in increased positive regulation of cysteine-type endopeptidase activity involved in apoptotic process, in Embryo, Nonmammalian, Neural Crest (PMID 37531284)
- [Teratogens results in increased abundance of Salicylic Acid] which results in increased positive regulation of cysteine-type endopeptidase activity involved in apoptotic process, in Embryo, Nonmammalian, Neural Crest (PMID 37531284)
- [Teratogens results in increased abundance of Warfarin] which results in increased positive regulation of cysteine-type endopeptidase activity involved in apoptotic process, in Embryo, Nonmammalian, Neural Crest (PMID 37531284)
